A drug

[Properties]
  Formula: C11H10O2
  Exact mass: 174.0681
  Mol weight: 174.20

[Efficacy]
  Supplement (vitamin K)

[Class]
  Blood modifier agent
  DG02016  Hemostatics
  DG02014  Blood coagulation accelerant
  DG01603  Vitamin K

The drug described above: Menadiol (BAN)
KEGG drug D08175

[Classification]
  Drug groups > Blood modifier agent > DG02016  Hemostatics > DG02014  Blood coagulation accelerant > DG01603  Vitamin K > DG01602  Menadiol

[Comment]
  Same as: C07126
  Chemical structure group: DG01602

[Cross-references]
  CAS: 481-85-6
  PubChem: 96024865
  PDB-CCD: 17Z[PDBj]
  LigandBox: D08175
  NIKKAJI: J30.357G
